MNXR130503: reaction in the MetaNetX namespace

Reaction: SHP2 (MNXM163577) + ((IFNRJ2_activated)(SOCS1)(STAT1)) (MNXM163921) = ((IFNRJ2_activated)(SHP2)(SOCS1)(STAT1)) (MNXM163610)
Not balanced or not checked.
Compounds:
- SHP2 (MNXM163577; keggC:C21224)
- ((IFNRJ2_activated)(SOCS1)(STAT1)) (MNXM163921; sabiorkM:26539)
- ((IFNRJ2_activated)(SHP2)(SOCS1)(STAT1)) (MNXM163610; sabiorkM:26540)

The same reaction in each source database:
- SABIO-RK 11431: SHP2 + ((IFNRJ2_activated)(SOCS1)(STAT1)) = ((IFNRJ2_activated)(SHP2)(SOCS1)(STAT1))
